Reaction: PMF (MNXM01) [side 1] + L-homocysteine (MNXM123) [side 1] = PMF (MNXM01) [side 2] + L-homocysteine (MNXM123) [side 2]
Mass and charge balanced. Transport between compartments.
Compounds:
- PMF (MNXM01; mnx:PMF), H, charge 1, SMILES [H+]
- L-homocysteine (MNXM123; chebi:58199), C4H9NO2S, charge 0, SMILES [NH3+][C@@H](CCS)C(=O)[O-]

The same reaction in each source database:
- BiGG: H+ [peroxisome] + L-Homocysteine [peroxisome] = H+ [cytosol] + L-Homocysteine [cytosol]
- ModelSEED: H+ [inside] + Homocysteine [inside] = H+ [outside] + Homocysteine [outside]

Names: Homocysteine peroxisomal transport via proton symport; HCYSt2p; Homocysteine transport via proton symport

Source identifiers: BiGG HCYSt2p, ModelSEED rxn09837
MetaNetX MNXR100579
